2-(1H-indazol-4-yl)-6-(4-methanesulfonylpiperazin-1-ylmethyl)-4-morpholin-4-ylthieno(3,2-d)pyrimidine (part 5 of 6)
Homo sapiens, Comparative Toxicogenomics Database, MeSH C532162

- 2-(1H-indazol-4-yl)-6-(4-methanesulfonylpiperazin-1-ylmethyl)-4-morpholin-4-ylthieno(3,2-d)pyrimidine binds to and results in decreased activity of PIK3CA protein (PMID 18754654)
- 2-(1H-indazol-4-yl)-6-(4-methanesulfonylpiperazin-1-ylmethyl)-4-morpholin-4-ylthieno(3,2-d)pyrimidine inhibits the reaction [Adenosine Triphosphate binds to PIK3CA protein] (PMID 18754654)
- PIK3CA gene mutant form promotes the reaction [PTEN gene mutant form results in increased susceptibility to 2-(1H-indazol-4-yl)-6-(4-methanesulfonylpiperazin-1-ylmethyl)-4-morpholin-4-ylthieno(3,2-d)pyrimidine] (PMID 20453058)
- PIK3CA gene mutant form results in increased susceptibility to 2-(1H-indazol-4-yl)-6-(4-methanesulfonylpiperazin-1-ylmethyl)-4-morpholin-4-ylthieno(3,2-d)pyrimidine (PMID 20453058, 23136191)
- [PIK3CA gene mutant form results in increased susceptibility to 2-(1H-indazol-4-yl)-6-(4-methanesulfonylpiperazin-1-ylmethyl)-4-morpholin-4-ylthieno(3,2-d)pyrimidine] which results in decreased expression of PMAIP1 mRNA (PMID 20453058)
- [PIK3CA gene mutant form results in increased susceptibility to 2-(1H-indazol-4-yl)-6-(4-methanesulfonylpiperazin-1-ylmethyl)-4-morpholin-4-ylthieno(3,2-d)pyrimidine] which results in decreased expression of PMEPA1 mRNA (PMID 20453058)
- [PIK3CA gene mutant form results in increased susceptibility to 2-(1H-indazol-4-yl)-6-(4-methanesulfonylpiperazin-1-ylmethyl)-4-morpholin-4-ylthieno(3,2-d)pyrimidine] which results in decreased expression of PNN mRNA (PMID 20453058)
- [PIK3CA gene mutant form results in increased susceptibility to 2-(1H-indazol-4-yl)-6-(4-methanesulfonylpiperazin-1-ylmethyl)-4-morpholin-4-ylthieno(3,2-d)pyrimidine] which results in decreased expression of POLE2 mRNA (PMID 20453058)
- [PIK3CA gene mutant form results in increased susceptibility to 2-(1H-indazol-4-yl)-6-(4-methanesulfonylpiperazin-1-ylmethyl)-4-morpholin-4-ylthieno(3,2-d)pyrimidine] which results in decreased expression of POLR3G mRNA (PMID 20453058)
- [PIK3CA gene mutant form results in increased susceptibility to 2-(1H-indazol-4-yl)-6-(4-methanesulfonylpiperazin-1-ylmethyl)-4-morpholin-4-ylthieno(3,2-d)pyrimidine] which results in decreased expression of POLR3K mRNA (PMID 20453058)
- [PIK3CA gene mutant form results in increased susceptibility to 2-(1H-indazol-4-yl)-6-(4-methanesulfonylpiperazin-1-ylmethyl)-4-morpholin-4-ylthieno(3,2-d)pyrimidine] which results in decreased expression of POP5 mRNA (PMID 20453058)
- [PIK3CA gene mutant form results in increased susceptibility to 2-(1H-indazol-4-yl)-6-(4-methanesulfonylpiperazin-1-ylmethyl)-4-morpholin-4-ylthieno(3,2-d)pyrimidine] which results in decreased expression of PPIF mRNA (PMID 20453058)
- [PIK3CA gene mutant form results in increased susceptibility to 2-(1H-indazol-4-yl)-6-(4-methanesulfonylpiperazin-1-ylmethyl)-4-morpholin-4-ylthieno(3,2-d)pyrimidine] which results in decreased expression of PPM1G mRNA (PMID 20453058)
- [PIK3CA gene mutant form results in increased susceptibility to 2-(1H-indazol-4-yl)-6-(4-methanesulfonylpiperazin-1-ylmethyl)-4-morpholin-4-ylthieno(3,2-d)pyrimidine] which results in decreased expression of PPP1R14B mRNA (PMID 20453058)
- [PIK3CA gene mutant form results in increased susceptibility to 2-(1H-indazol-4-yl)-6-(4-methanesulfonylpiperazin-1-ylmethyl)-4-morpholin-4-ylthieno(3,2-d)pyrimidine] which results in decreased expression of PPRC1 mRNA (PMID 20453058)
- [PIK3CA gene mutant form results in increased susceptibility to 2-(1H-indazol-4-yl)-6-(4-methanesulfonylpiperazin-1-ylmethyl)-4-morpholin-4-ylthieno(3,2-d)pyrimidine] which results in decreased expression of PRMT1 mRNA (PMID 20453058)
- [PIK3CA gene mutant form results in increased susceptibility to 2-(1H-indazol-4-yl)-6-(4-methanesulfonylpiperazin-1-ylmethyl)-4-morpholin-4-ylthieno(3,2-d)pyrimidine] which results in decreased expression of PRR5 mRNA (PMID 20453058)
- [PIK3CA gene mutant form results in increased susceptibility to 2-(1H-indazol-4-yl)-6-(4-methanesulfonylpiperazin-1-ylmethyl)-4-morpholin-4-ylthieno(3,2-d)pyrimidine] which results in decreased expression of PRR7 mRNA (PMID 20453058)
- [PIK3CA gene mutant form results in increased susceptibility to 2-(1H-indazol-4-yl)-6-(4-methanesulfonylpiperazin-1-ylmethyl)-4-morpholin-4-ylthieno(3,2-d)pyrimidine] which results in decreased expression of PSAT1 mRNA (PMID 20453058)
- [PIK3CA gene mutant form results in increased susceptibility to 2-(1H-indazol-4-yl)-6-(4-methanesulfonylpiperazin-1-ylmethyl)-4-morpholin-4-ylthieno(3,2-d)pyrimidine] which results in decreased expression of PSEN2 mRNA (PMID 20453058)
- [PIK3CA gene mutant form results in increased susceptibility to 2-(1H-indazol-4-yl)-6-(4-methanesulfonylpiperazin-1-ylmethyl)-4-morpholin-4-ylthieno(3,2-d)pyrimidine] which results in decreased expression of PSMC3IP mRNA (PMID 20453058)
- [PIK3CA gene mutant form results in increased susceptibility to 2-(1H-indazol-4-yl)-6-(4-methanesulfonylpiperazin-1-ylmethyl)-4-morpholin-4-ylthieno(3,2-d)pyrimidine] which results in decreased expression of PSMD12 mRNA (PMID 20453058)
- [PIK3CA gene mutant form results in increased susceptibility to 2-(1H-indazol-4-yl)-6-(4-methanesulfonylpiperazin-1-ylmethyl)-4-morpholin-4-ylthieno(3,2-d)pyrimidine] which results in decreased expression of PSME3 mRNA (PMID 20453058)
- [PIK3CA gene mutant form results in increased susceptibility to 2-(1H-indazol-4-yl)-6-(4-methanesulfonylpiperazin-1-ylmethyl)-4-morpholin-4-ylthieno(3,2-d)pyrimidine] which results in decreased expression of PSMG3 mRNA (PMID 20453058)
- [PIK3CA gene mutant form results in increased susceptibility to 2-(1H-indazol-4-yl)-6-(4-methanesulfonylpiperazin-1-ylmethyl)-4-morpholin-4-ylthieno(3,2-d)pyrimidine] which results in decreased expression of PSPH mRNA (PMID 20453058)
- [PIK3CA gene mutant form results in increased susceptibility to 2-(1H-indazol-4-yl)-6-(4-methanesulfonylpiperazin-1-ylmethyl)-4-morpholin-4-ylthieno(3,2-d)pyrimidine] which results in decreased expression of PTRH2 mRNA (PMID 20453058)
- [PIK3CA gene mutant form results in increased susceptibility to 2-(1H-indazol-4-yl)-6-(4-methanesulfonylpiperazin-1-ylmethyl)-4-morpholin-4-ylthieno(3,2-d)pyrimidine] which results in decreased expression of PUS1 mRNA (PMID 20453058)
- [PIK3CA gene mutant form results in increased susceptibility to 2-(1H-indazol-4-yl)-6-(4-methanesulfonylpiperazin-1-ylmethyl)-4-morpholin-4-ylthieno(3,2-d)pyrimidine] which results in decreased expression of PYCARD mRNA (PMID 20453058)
- [PIK3CA gene mutant form results in increased susceptibility to 2-(1H-indazol-4-yl)-6-(4-methanesulfonylpiperazin-1-ylmethyl)-4-morpholin-4-ylthieno(3,2-d)pyrimidine] which results in decreased expression of PYCR1 mRNA (PMID 20453058)
- [PIK3CA gene mutant form results in increased susceptibility to 2-(1H-indazol-4-yl)-6-(4-methanesulfonylpiperazin-1-ylmethyl)-4-morpholin-4-ylthieno(3,2-d)pyrimidine] which results in decreased expression of PYCR3 mRNA (PMID 20453058)
- [PIK3CA gene mutant form results in increased susceptibility to 2-(1H-indazol-4-yl)-6-(4-methanesulfonylpiperazin-1-ylmethyl)-4-morpholin-4-ylthieno(3,2-d)pyrimidine] which results in decreased expression of RAD54B mRNA (PMID 20453058)
- [PIK3CA gene mutant form results in increased susceptibility to 2-(1H-indazol-4-yl)-6-(4-methanesulfonylpiperazin-1-ylmethyl)-4-morpholin-4-ylthieno(3,2-d)pyrimidine] which results in decreased expression of RBM25 mRNA (PMID 20453058)
- [PIK3CA gene mutant form results in increased susceptibility to 2-(1H-indazol-4-yl)-6-(4-methanesulfonylpiperazin-1-ylmethyl)-4-morpholin-4-ylthieno(3,2-d)pyrimidine] which results in decreased expression of RBPMS2 mRNA (PMID 20453058)
- [PIK3CA gene mutant form results in increased susceptibility to 2-(1H-indazol-4-yl)-6-(4-methanesulfonylpiperazin-1-ylmethyl)-4-morpholin-4-ylthieno(3,2-d)pyrimidine] which results in decreased expression of RILPL1 mRNA (PMID 20453058)
- [PIK3CA gene mutant form results in increased susceptibility to 2-(1H-indazol-4-yl)-6-(4-methanesulfonylpiperazin-1-ylmethyl)-4-morpholin-4-ylthieno(3,2-d)pyrimidine] which results in decreased expression of RPL39L mRNA (PMID 20453058)
- [PIK3CA gene mutant form results in increased susceptibility to 2-(1H-indazol-4-yl)-6-(4-methanesulfonylpiperazin-1-ylmethyl)-4-morpholin-4-ylthieno(3,2-d)pyrimidine] which results in decreased expression of RPP25 mRNA (PMID 20453058)
- [PIK3CA gene mutant form results in increased susceptibility to 2-(1H-indazol-4-yl)-6-(4-methanesulfonylpiperazin-1-ylmethyl)-4-morpholin-4-ylthieno(3,2-d)pyrimidine] which results in decreased expression of RRM2 mRNA (PMID 20453058)
- [PIK3CA gene mutant form results in increased susceptibility to 2-(1H-indazol-4-yl)-6-(4-methanesulfonylpiperazin-1-ylmethyl)-4-morpholin-4-ylthieno(3,2-d)pyrimidine] which results in decreased expression of RRP36 mRNA (PMID 20453058)
- [PIK3CA gene mutant form results in increased susceptibility to 2-(1H-indazol-4-yl)-6-(4-methanesulfonylpiperazin-1-ylmethyl)-4-morpholin-4-ylthieno(3,2-d)pyrimidine] which results in decreased expression of SAC3D1 mRNA (PMID 20453058)
- [PIK3CA gene mutant form results in increased susceptibility to 2-(1H-indazol-4-yl)-6-(4-methanesulfonylpiperazin-1-ylmethyl)-4-morpholin-4-ylthieno(3,2-d)pyrimidine] which results in decreased expression of SCO2 mRNA (PMID 20453058)
- [PIK3CA gene mutant form results in increased susceptibility to 2-(1H-indazol-4-yl)-6-(4-methanesulfonylpiperazin-1-ylmethyl)-4-morpholin-4-ylthieno(3,2-d)pyrimidine] which results in decreased expression of SDF2L1 mRNA (PMID 20453058)
- [PIK3CA gene mutant form results in increased susceptibility to 2-(1H-indazol-4-yl)-6-(4-methanesulfonylpiperazin-1-ylmethyl)-4-morpholin-4-ylthieno(3,2-d)pyrimidine] which results in decreased expression of SESN2 mRNA (PMID 20453058)
- [PIK3CA gene mutant form results in increased susceptibility to 2-(1H-indazol-4-yl)-6-(4-methanesulfonylpiperazin-1-ylmethyl)-4-morpholin-4-ylthieno(3,2-d)pyrimidine] which results in decreased expression of SFN mRNA (PMID 20453058)
- [PIK3CA gene mutant form results in increased susceptibility to 2-(1H-indazol-4-yl)-6-(4-methanesulfonylpiperazin-1-ylmethyl)-4-morpholin-4-ylthieno(3,2-d)pyrimidine] which results in decreased expression of SFXN1 mRNA (PMID 20453058)
- [PIK3CA gene mutant form results in increased susceptibility to 2-(1H-indazol-4-yl)-6-(4-methanesulfonylpiperazin-1-ylmethyl)-4-morpholin-4-ylthieno(3,2-d)pyrimidine] which results in decreased expression of SKP2 protein (PMID 20453058)
- [PIK3CA gene mutant form results in increased susceptibility to 2-(1H-indazol-4-yl)-6-(4-methanesulfonylpiperazin-1-ylmethyl)-4-morpholin-4-ylthieno(3,2-d)pyrimidine] which results in decreased expression of SLC19A1 mRNA (PMID 20453058)
- [PIK3CA gene mutant form results in increased susceptibility to 2-(1H-indazol-4-yl)-6-(4-methanesulfonylpiperazin-1-ylmethyl)-4-morpholin-4-ylthieno(3,2-d)pyrimidine] which results in decreased expression of SLC1A5 mRNA (PMID 20453058)
- [PIK3CA gene mutant form results in increased susceptibility to 2-(1H-indazol-4-yl)-6-(4-methanesulfonylpiperazin-1-ylmethyl)-4-morpholin-4-ylthieno(3,2-d)pyrimidine] which results in decreased expression of SLC27A4 mRNA (PMID 20453058)
- [PIK3CA gene mutant form results in increased susceptibility to 2-(1H-indazol-4-yl)-6-(4-methanesulfonylpiperazin-1-ylmethyl)-4-morpholin-4-ylthieno(3,2-d)pyrimidine] which results in decreased expression of SLC39A14 mRNA (PMID 20453058)
- [PIK3CA gene mutant form results in increased susceptibility to 2-(1H-indazol-4-yl)-6-(4-methanesulfonylpiperazin-1-ylmethyl)-4-morpholin-4-ylthieno(3,2-d)pyrimidine] which results in decreased expression of SLC39A4 mRNA (PMID 20453058)
- [PIK3CA gene mutant form results in increased susceptibility to 2-(1H-indazol-4-yl)-6-(4-methanesulfonylpiperazin-1-ylmethyl)-4-morpholin-4-ylthieno(3,2-d)pyrimidine] which results in decreased expression of SLC52A2 mRNA (PMID 20453058)
- [PIK3CA gene mutant form results in increased susceptibility to 2-(1H-indazol-4-yl)-6-(4-methanesulfonylpiperazin-1-ylmethyl)-4-morpholin-4-ylthieno(3,2-d)pyrimidine] which results in decreased expression of SLC7A1 mRNA (PMID 20453058)
- [PIK3CA gene mutant form results in increased susceptibility to 2-(1H-indazol-4-yl)-6-(4-methanesulfonylpiperazin-1-ylmethyl)-4-morpholin-4-ylthieno(3,2-d)pyrimidine] which results in decreased expression of SMCO4 mRNA (PMID 20453058)
- [PIK3CA gene mutant form results in increased susceptibility to 2-(1H-indazol-4-yl)-6-(4-methanesulfonylpiperazin-1-ylmethyl)-4-morpholin-4-ylthieno(3,2-d)pyrimidine] which results in decreased expression of SMIM3 mRNA (PMID 20453058)
- [PIK3CA gene mutant form results in increased susceptibility to 2-(1H-indazol-4-yl)-6-(4-methanesulfonylpiperazin-1-ylmethyl)-4-morpholin-4-ylthieno(3,2-d)pyrimidine] which results in decreased expression of SNHG12 mRNA (PMID 20453058)
- [PIK3CA gene mutant form results in increased susceptibility to 2-(1H-indazol-4-yl)-6-(4-methanesulfonylpiperazin-1-ylmethyl)-4-morpholin-4-ylthieno(3,2-d)pyrimidine] which results in decreased expression of SPAG1 mRNA (PMID 20453058)
- [PIK3CA gene mutant form results in increased susceptibility to 2-(1H-indazol-4-yl)-6-(4-methanesulfonylpiperazin-1-ylmethyl)-4-morpholin-4-ylthieno(3,2-d)pyrimidine] which results in decreased expression of SPRED1 mRNA (PMID 20453058)
- [PIK3CA gene mutant form results in increased susceptibility to 2-(1H-indazol-4-yl)-6-(4-methanesulfonylpiperazin-1-ylmethyl)-4-morpholin-4-ylthieno(3,2-d)pyrimidine] which results in decreased expression of SRM mRNA (PMID 20453058)
- [PIK3CA gene mutant form results in increased susceptibility to 2-(1H-indazol-4-yl)-6-(4-methanesulfonylpiperazin-1-ylmethyl)-4-morpholin-4-ylthieno(3,2-d)pyrimidine] which results in decreased expression of SRPK1 mRNA (PMID 20453058)
- [PIK3CA gene mutant form results in increased susceptibility to 2-(1H-indazol-4-yl)-6-(4-methanesulfonylpiperazin-1-ylmethyl)-4-morpholin-4-ylthieno(3,2-d)pyrimidine] which results in decreased expression of SRPRB mRNA (PMID 20453058)
- [PIK3CA gene mutant form results in increased susceptibility to 2-(1H-indazol-4-yl)-6-(4-methanesulfonylpiperazin-1-ylmethyl)-4-morpholin-4-ylthieno(3,2-d)pyrimidine] which results in decreased expression of SRSF2 mRNA (PMID 20453058)
- [PIK3CA gene mutant form results in increased susceptibility to 2-(1H-indazol-4-yl)-6-(4-methanesulfonylpiperazin-1-ylmethyl)-4-morpholin-4-ylthieno(3,2-d)pyrimidine] which results in decreased expression of SRSF7 mRNA (PMID 20453058)
- [PIK3CA gene mutant form results in increased susceptibility to 2-(1H-indazol-4-yl)-6-(4-methanesulfonylpiperazin-1-ylmethyl)-4-morpholin-4-ylthieno(3,2-d)pyrimidine] which results in decreased expression of STIP1 mRNA (PMID 20453058)
- [PIK3CA gene mutant form results in increased susceptibility to 2-(1H-indazol-4-yl)-6-(4-methanesulfonylpiperazin-1-ylmethyl)-4-morpholin-4-ylthieno(3,2-d)pyrimidine] which results in decreased expression of TARS1 mRNA (PMID 20453058)
- [PIK3CA gene mutant form results in increased susceptibility to 2-(1H-indazol-4-yl)-6-(4-methanesulfonylpiperazin-1-ylmethyl)-4-morpholin-4-ylthieno(3,2-d)pyrimidine] which results in decreased expression of TCF19 mRNA (PMID 20453058)
- [PIK3CA gene mutant form results in increased susceptibility to 2-(1H-indazol-4-yl)-6-(4-methanesulfonylpiperazin-1-ylmethyl)-4-morpholin-4-ylthieno(3,2-d)pyrimidine] which results in decreased expression of TCOF1 mRNA (PMID 20453058)
- [PIK3CA gene mutant form results in increased susceptibility to 2-(1H-indazol-4-yl)-6-(4-methanesulfonylpiperazin-1-ylmethyl)-4-morpholin-4-ylthieno(3,2-d)pyrimidine] which results in decreased expression of THEM6 mRNA (PMID 20453058)
- [PIK3CA gene mutant form results in increased susceptibility to 2-(1H-indazol-4-yl)-6-(4-methanesulfonylpiperazin-1-ylmethyl)-4-morpholin-4-ylthieno(3,2-d)pyrimidine] which results in decreased expression of TIGAR mRNA (PMID 20453058)
- [PIK3CA gene mutant form results in increased susceptibility to 2-(1H-indazol-4-yl)-6-(4-methanesulfonylpiperazin-1-ylmethyl)-4-morpholin-4-ylthieno(3,2-d)pyrimidine] which results in decreased expression of TLCD1 mRNA (PMID 20453058)
- [PIK3CA gene mutant form results in increased susceptibility to 2-(1H-indazol-4-yl)-6-(4-methanesulfonylpiperazin-1-ylmethyl)-4-morpholin-4-ylthieno(3,2-d)pyrimidine] which results in decreased expression of TMEM64 mRNA (PMID 20453058)
- [PIK3CA gene mutant form results in increased susceptibility to 2-(1H-indazol-4-yl)-6-(4-methanesulfonylpiperazin-1-ylmethyl)-4-morpholin-4-ylthieno(3,2-d)pyrimidine] which results in decreased expression of TNFRSF12A mRNA (PMID 20453058)
- [PIK3CA gene mutant form results in increased susceptibility to 2-(1H-indazol-4-yl)-6-(4-methanesulfonylpiperazin-1-ylmethyl)-4-morpholin-4-ylthieno(3,2-d)pyrimidine] which results in decreased expression of TOMM40 mRNA (PMID 20453058)
- [PIK3CA gene mutant form results in increased susceptibility to 2-(1H-indazol-4-yl)-6-(4-methanesulfonylpiperazin-1-ylmethyl)-4-morpholin-4-ylthieno(3,2-d)pyrimidine] which results in decreased expression of TOMM5 mRNA (PMID 20453058)
- [PIK3CA gene mutant form results in increased susceptibility to 2-(1H-indazol-4-yl)-6-(4-methanesulfonylpiperazin-1-ylmethyl)-4-morpholin-4-ylthieno(3,2-d)pyrimidine] which results in decreased expression of TRAF3 mRNA (PMID 20453058)
- [PIK3CA gene mutant form results in increased susceptibility to 2-(1H-indazol-4-yl)-6-(4-methanesulfonylpiperazin-1-ylmethyl)-4-morpholin-4-ylthieno(3,2-d)pyrimidine] which results in decreased expression of TRIP13 mRNA (PMID 20453058)
- [PIK3CA gene mutant form results in increased susceptibility to 2-(1H-indazol-4-yl)-6-(4-methanesulfonylpiperazin-1-ylmethyl)-4-morpholin-4-ylthieno(3,2-d)pyrimidine] which results in decreased expression of TUBA4A mRNA (PMID 20453058)
- [PIK3CA gene mutant form results in increased susceptibility to 2-(1H-indazol-4-yl)-6-(4-methanesulfonylpiperazin-1-ylmethyl)-4-morpholin-4-ylthieno(3,2-d)pyrimidine] which results in decreased expression of TUBB6 mRNA (PMID 20453058)
- [PIK3CA gene mutant form results in increased susceptibility to 2-(1H-indazol-4-yl)-6-(4-methanesulfonylpiperazin-1-ylmethyl)-4-morpholin-4-ylthieno(3,2-d)pyrimidine] which results in decreased expression of TUBG1 mRNA (PMID 20453058)
- [PIK3CA gene mutant form results in increased susceptibility to 2-(1H-indazol-4-yl)-6-(4-methanesulfonylpiperazin-1-ylmethyl)-4-morpholin-4-ylthieno(3,2-d)pyrimidine] which results in decreased expression of UHRF1 mRNA (PMID 20453058)
- [PIK3CA gene mutant form results in increased susceptibility to 2-(1H-indazol-4-yl)-6-(4-methanesulfonylpiperazin-1-ylmethyl)-4-morpholin-4-ylthieno(3,2-d)pyrimidine] which results in decreased expression of VEGFA mRNA (PMID 20453058)
- [PIK3CA gene mutant form results in increased susceptibility to 2-(1H-indazol-4-yl)-6-(4-methanesulfonylpiperazin-1-ylmethyl)-4-morpholin-4-ylthieno(3,2-d)pyrimidine] which results in decreased expression of WDHD1 mRNA (PMID 20453058)
- [PIK3CA gene mutant form results in increased susceptibility to 2-(1H-indazol-4-yl)-6-(4-methanesulfonylpiperazin-1-ylmethyl)-4-morpholin-4-ylthieno(3,2-d)pyrimidine] which results in decreased expression of WDR4 mRNA (PMID 20453058)
- [PIK3CA gene mutant form results in increased susceptibility to 2-(1H-indazol-4-yl)-6-(4-methanesulfonylpiperazin-1-ylmethyl)-4-morpholin-4-ylthieno(3,2-d)pyrimidine] which results in decreased expression of WDR5 mRNA (PMID 20453058)
- [PIK3CA gene mutant form results in increased susceptibility to 2-(1H-indazol-4-yl)-6-(4-methanesulfonylpiperazin-1-ylmethyl)-4-morpholin-4-ylthieno(3,2-d)pyrimidine] which results in decreased expression of WT1 mRNA (PMID 20453058)
- [PIK3CA gene mutant form results in increased susceptibility to 2-(1H-indazol-4-yl)-6-(4-methanesulfonylpiperazin-1-ylmethyl)-4-morpholin-4-ylthieno(3,2-d)pyrimidine] which results in decreased expression of XXYLT1 mRNA (PMID 20453058)
- [PIK3CA gene mutant form results in increased susceptibility to 2-(1H-indazol-4-yl)-6-(4-methanesulfonylpiperazin-1-ylmethyl)-4-morpholin-4-ylthieno(3,2-d)pyrimidine] which results in decreased expression of YARS1 mRNA (PMID 20453058)
- [PIK3CA gene mutant form results in increased susceptibility to 2-(1H-indazol-4-yl)-6-(4-methanesulfonylpiperazin-1-ylmethyl)-4-morpholin-4-ylthieno(3,2-d)pyrimidine] which results in decreased expression of ZCCHC24 mRNA (PMID 20453058)
- [PIK3CA gene mutant form results in increased susceptibility to 2-(1H-indazol-4-yl)-6-(4-methanesulfonylpiperazin-1-ylmethyl)-4-morpholin-4-ylthieno(3,2-d)pyrimidine] which results in decreased expression of ZDHHC23 mRNA (PMID 20453058)
- [PIK3CA gene mutant form results in increased susceptibility to 2-(1H-indazol-4-yl)-6-(4-methanesulfonylpiperazin-1-ylmethyl)-4-morpholin-4-ylthieno(3,2-d)pyrimidine] which results in decreased expression of ZMYND19 mRNA (PMID 20453058)
- [PIK3CA gene mutant form results in increased susceptibility to 2-(1H-indazol-4-yl)-6-(4-methanesulfonylpiperazin-1-ylmethyl)-4-morpholin-4-ylthieno(3,2-d)pyrimidine] which results in decreased expression of ZYX mRNA (PMID 20453058)
- [PIK3CA gene mutant form results in increased susceptibility to 2-(1H-indazol-4-yl)-6-(4-methanesulfonylpiperazin-1-ylmethyl)-4-morpholin-4-ylthieno(3,2-d)pyrimidine] which results in decreased phosphorylation of RB1 protein (PMID 20453058)
- [PIK3CA gene mutant form results in increased susceptibility to 2-(1H-indazol-4-yl)-6-(4-methanesulfonylpiperazin-1-ylmethyl)-4-morpholin-4-ylthieno(3,2-d)pyrimidine] which results in decreased phosphorylation of RPS6KB1 protein (PMID 20453058)
- [PIK3CA gene mutant form results in increased susceptibility to 2-(1H-indazol-4-yl)-6-(4-methanesulfonylpiperazin-1-ylmethyl)-4-morpholin-4-ylthieno(3,2-d)pyrimidine] which results in decreased phosphorylation of RPS6 protein (PMID 20453058)
- [PIK3CA gene mutant form results in increased susceptibility to 2-(1H-indazol-4-yl)-6-(4-methanesulfonylpiperazin-1-ylmethyl)-4-morpholin-4-ylthieno(3,2-d)pyrimidine] which results in increased expression of PNISR mRNA (PMID 20453058)
- [PIK3CA gene mutant form results in increased susceptibility to 2-(1H-indazol-4-yl)-6-(4-methanesulfonylpiperazin-1-ylmethyl)-4-morpholin-4-ylthieno(3,2-d)pyrimidine] which results in increased expression of PNRC1 mRNA (PMID 20453058)
- [PIK3CA gene mutant form results in increased susceptibility to 2-(1H-indazol-4-yl)-6-(4-methanesulfonylpiperazin-1-ylmethyl)-4-morpholin-4-ylthieno(3,2-d)pyrimidine] which results in increased expression of POU2F3 mRNA (PMID 20453058)
- [PIK3CA gene mutant form results in increased susceptibility to 2-(1H-indazol-4-yl)-6-(4-methanesulfonylpiperazin-1-ylmethyl)-4-morpholin-4-ylthieno(3,2-d)pyrimidine] which results in increased expression of PPM1K mRNA (PMID 20453058)
- [PIK3CA gene mutant form results in increased susceptibility to 2-(1H-indazol-4-yl)-6-(4-methanesulfonylpiperazin-1-ylmethyl)-4-morpholin-4-ylthieno(3,2-d)pyrimidine] which results in increased expression of PRLR mRNA (PMID 20453058)
- [PIK3CA gene mutant form results in increased susceptibility to 2-(1H-indazol-4-yl)-6-(4-methanesulfonylpiperazin-1-ylmethyl)-4-morpholin-4-ylthieno(3,2-d)pyrimidine] which results in increased expression of PTGER4 mRNA (PMID 20453058)
- [PIK3CA gene mutant form results in increased susceptibility to 2-(1H-indazol-4-yl)-6-(4-methanesulfonylpiperazin-1-ylmethyl)-4-morpholin-4-ylthieno(3,2-d)pyrimidine] which results in increased expression of PXK mRNA (PMID 20453058)
- [PIK3CA gene mutant form results in increased susceptibility to 2-(1H-indazol-4-yl)-6-(4-methanesulfonylpiperazin-1-ylmethyl)-4-morpholin-4-ylthieno(3,2-d)pyrimidine] which results in increased expression of RADIL mRNA (PMID 20453058)
- [PIK3CA gene mutant form results in increased susceptibility to 2-(1H-indazol-4-yl)-6-(4-methanesulfonylpiperazin-1-ylmethyl)-4-morpholin-4-ylthieno(3,2-d)pyrimidine] which results in increased expression of RASA4 mRNA (PMID 20453058)
- [PIK3CA gene mutant form results in increased susceptibility to 2-(1H-indazol-4-yl)-6-(4-methanesulfonylpiperazin-1-ylmethyl)-4-morpholin-4-ylthieno(3,2-d)pyrimidine] which results in increased expression of RB1CC1 mRNA (PMID 20453058)
- [PIK3CA gene mutant form results in increased susceptibility to 2-(1H-indazol-4-yl)-6-(4-methanesulfonylpiperazin-1-ylmethyl)-4-morpholin-4-ylthieno(3,2-d)pyrimidine] which results in increased expression of RBL2 mRNA (PMID 20453058)
- [PIK3CA gene mutant form results in increased susceptibility to 2-(1H-indazol-4-yl)-6-(4-methanesulfonylpiperazin-1-ylmethyl)-4-morpholin-4-ylthieno(3,2-d)pyrimidine] which results in increased expression of RBM33 mRNA (PMID 20453058)
- [PIK3CA gene mutant form results in increased susceptibility to 2-(1H-indazol-4-yl)-6-(4-methanesulfonylpiperazin-1-ylmethyl)-4-morpholin-4-ylthieno(3,2-d)pyrimidine] which results in increased expression of RBM47 mRNA (PMID 20453058)
- [PIK3CA gene mutant form results in increased susceptibility to 2-(1H-indazol-4-yl)-6-(4-methanesulfonylpiperazin-1-ylmethyl)-4-morpholin-4-ylthieno(3,2-d)pyrimidine] which results in increased expression of RCBTB1 mRNA (PMID 20453058)
- [PIK3CA gene mutant form results in increased susceptibility to 2-(1H-indazol-4-yl)-6-(4-methanesulfonylpiperazin-1-ylmethyl)-4-morpholin-4-ylthieno(3,2-d)pyrimidine] which results in increased expression of RERG mRNA (PMID 20453058)
- [PIK3CA gene mutant form results in increased susceptibility to 2-(1H-indazol-4-yl)-6-(4-methanesulfonylpiperazin-1-ylmethyl)-4-morpholin-4-ylthieno(3,2-d)pyrimidine] which results in increased expression of RHOBTB1 mRNA (PMID 20453058)
- [PIK3CA gene mutant form results in increased susceptibility to 2-(1H-indazol-4-yl)-6-(4-methanesulfonylpiperazin-1-ylmethyl)-4-morpholin-4-ylthieno(3,2-d)pyrimidine] which results in increased expression of RHOBTB3 mRNA (PMID 20453058)
